4-hydroxyphenylacetate degradation in Salmonella paratyphi C (strain RKS4594)

Class: Aromatic compound metabolism

Sub-pathway: pyruvate and succinate semialdehyde from 4-hydroxyphenylacetate
Step 7 of 7: 4-hydroxy-2-oxo-heptane-1,7-dioate aldolase, gene hpcH (SPC_2644), UniProt C0Q8A0, EC 4.1.2.52
  4-hydroxy-2-oxoheptanedioate = succinate semialdehyde + pyruvate [RHEA:25788]
  Cofactors: a divalent metal cation
  Evidence for the pathway: by sequence model
